Pathway: UMP biosynthesis via salvage pathway
Organism: Haemophilus influenzae (strain PittEE)

Class: Pyrimidine metabolism

Sub-pathway: UMP from uracil
Step 1 of 1: Uracil phosphoribosyltransferase, gene upp (CGSHiEE_03875), UniProt A5UBP1, EC 2.4.2.9
  UMP + diphosphate = 5-phospho-alpha-D-ribose 1-diphosphate + uracil [RHEA:13017]
  Cofactors: Mg(2+)
  Regulation: Allosterically activated by GTP.
  Evidence for the pathway: by sequence model

Sub-pathway: UMP from uridine
Step 1 of 1: Uridine kinase, gene udk (CGSHiEE_02635), UniProt A5UB17, EC 2.7.1.48
  uridine + ATP = UMP + ADP + H(+) [RHEA:16825]
  cytidine + ATP = CMP + ADP + H(+) [RHEA:24674]
  Location: Cytoplasm
  Evidence for the pathway: by sequence model
